A biochemical reaction

Equation
Isoquercitrin + UDP-D-xylose <=> Quercetin 3-O-[beta-D-xylosyl-(1->2)-beta-D-glucoside] + UDP

Compounds
  UDP (C00015, C9H14N2O12P2)
  UDP-D-xylose (C00190, C14H22N2O16P2)
  Isoquercitrin (C05623, C21H20O12)
  Quercetin 3-O-[beta-D-xylosyl-(1->2)-beta-D-glucoside] (C12637, C26H28O16)

Substrate-product pairs
  UDP / UDP-D-xylose (RC00005)
  Isoquercitrin / Quercetin 3-O-[beta-D-xylosyl-(1->2)-beta-D-glucoside] (RC00049)

Pathways
  Flavone and flavonol biosynthesis (map00944)

This reaction is UDP-D-xylose:flavonol-3-O-glycoside 2''-O-beta-D-xylosyltransferase.
KEGG reaction R06814

Enzymes
  flavonol-3-O-glycoside xylosyltransferase (EC 2.4.2.35)

Comment
  flavonol-3-O-glycoside xylosyltransferase
